Predicted human protein complexes, hu.MAP 2.0, confidence level 4 of 5 (1 is the highest)

Complex 01904: SIGLECL1, MDFIC, TNPO2, TTC12, CD4
Complex 01912: C18orf21, RPP40, RPP30, RPP38, RPP14, NEPRO, RPP25, RPP21, POP4, POP5, POP7
Complex 01915: MANSC1, TRAM2, TTYH2, APOE
Complex 01917: NFKBIE, NFKBIB, NFKBIA, NFKB1, NFKB2, RELB, RELA, REL
Complex 01921: NPM2, H1-3, NPM1
Complex 01926: MAD2L1BP, TSC22D4, MAD2L1, NRBP1
Complex 01930: MYO1C, MYO5A, MYO5C, MYO19, MYO1E
Complex 01931: SNRNP27, RECQL
Complex 01938: SELENOH, NKX2-5, HOXA10, ARIH1, FBXW2
Complex 01944: ACSF3, ECHS1, ANXA4, TRAP1, NAXD, PNP
Complex 01945: CCDC59, TUT7
Complex 01949: CHORDC1, PITPNB, COTL1, UBE2M, PSAT1, PYGL, DUT
Complex 01950: DNASE1L1, FBLL1
Complex 01955: TNRC6A, TNRC6B, AGO3
Complex 01957: CCDC120, CNKSR1, IPCEF1, CYTH2, CYTIP, CYTH3, CYTH1
Complex 01961: CEACAM21, GABBR2, ABCB10, CDON, RYK
Complex 01964: NEDD8, RIDA
Complex 01968: BHLHA15, CHCHD2, MAGED2, FAF1
Complex 01971: TXNL1, API5, SLK
Complex 01974: RPS25, SRP14, SRP9, SSR1
Complex 01975: TFDP2, E2F2, E2F1, E2F4
Complex 01981: SKAP2, ATG9A, CRAT, RGS3, RBAK
Complex 01986: PRRC2C, G3BP1, USP10
Complex 01987: TRMT112, TRMT11, BUD23, GALC
Complex 01996: PSME2, PSME1, CTRL
Complex 02001: TIGD2, JRKL
Complex 02003: STARD7, AGFG2
Complex 02010: CREBZF, KIF12
Complex 02011: MED12L, MED13L, MED16, MED12, MED11, MED18, MED22, MED29, MED31, MED23, MED21, MED25, MED10, MED19, MED14, MED24, MED26, MED17, MED28, MED20, CDK19, MED13, MED30, MED15, MED27, MED1, MED9, MED4, MED7, CCNC, CDK8, MED6, MED8
Complex 02013: TNFRSF10B, TNFRSF10A, FAM118B, CASP8, FADD, FAS
Complex 02017: SLC16A11, EMB
Complex 02018: KIRREL2, CUL2, VHL
Complex 02022: WDR59, UEVLD, GRB10, NRF1
Complex 02033: LGALS12, RNF19B, VPS13C
Complex 02035: SERINC1, TMEM214, MFSD8, ASGR2
Complex 02038: CCSER1, SMYD2
Complex 02040: IL12RB1, CRTAC1, TKTL1, LPAR4
Complex 02042: TSPAN3, CC2D1A, SFN
Complex 02044: ANKRD54, DOCK5, ELMO2, ELMO1, ELMO3, ZHX2
Complex 02046: TOR1AIP1, CHCHD4, AIFM1